cyclohexyl methylphosphonofluoridate
organism not stated, Comparative Toxicogenomics Database, MeSH C053914

Cyclohexyl methylphosphonofluoridate results in decreased activity of protein:
- ACHE (PMID 18588863)
- BCHE (PMID 21438612)

Interactions in context:
- 2-O-(3-carboxyl-4-iodosobenzyl)-beta-cyclodextrin inhibits the reaction [cyclohexyl methylphosphonofluoridate results in decreased activity of ACHE protein] (PMID 19800384)
- asoxime chloride inhibits the reaction [cyclohexyl methylphosphonofluoridate results in decreased activity of ACHE protein] (PMID 20096273)
- HLo 7 inhibits the reaction [cyclohexyl methylphosphonofluoridate results in decreased activity of ACHE protein] (PMID 20096273)
- Obidoxime Chloride inhibits the reaction [cyclohexyl methylphosphonofluoridate results in decreased activity of ACHE protein] (PMID 18588863)
- Pralidoxime Compounds inhibits the reaction [cyclohexyl methylphosphonofluoridate results in decreased activity of ACHE protein] (PMID 18588863)
- RS194B inhibits the reaction [cyclohexyl methylphosphonofluoridate results in decreased activity of ACHE protein modified form] (PMID 22960624)
- RS41A inhibits the reaction [cyclohexyl methylphosphonofluoridate results in decreased activity of ACHE protein modified form] (PMID 22960624)
- 2-(hydroxyimino)-N,N-dimethyl-N'-propylacetimidamide inhibits the reaction [cyclohexyl methylphosphonofluoridate results in decreased activity of BCHE protein] (PMID 21438612)
- N'-ethyl-2-(hydroxyimino)-N,N-dimethylacetimidamide inhibits the reaction [cyclohexyl methylphosphonofluoridate results in decreased activity of BCHE protein] (PMID 21438612)
- PON1 protein mutant form affects the metabolism of cyclohexyl methylphosphonofluoridate (PMID 18588863)
- PON1 protein results in increased metabolism of cyclohexyl methylphosphonofluoridate (PMID 18588863)
